EBV-miR-BART5-3p promotes the proliferation of Burkitt lymphoma cells via glycolytic pathway
EBV-miR-BART5-3p promotes the proliferation of Burkitt lymphoma cells via glycolytic pathway. Dezhuan Da, et al. Ann Hematol. 2025 Oct 27;104(11). PMC12672765, F7

A proposed model demonstrating the EBV-miR-BART5-3p promotes glycolysis induced proliferation of Burkitt Lymphoma cells through downregulating TP53 pathway
